L-arginine degradation via AST pathway in Escherichia coli O157:H7 (strain EC4115 / EHEC)

Class: Amino-acid degradation

Sub-pathway: L-glutamate and succinate from L-arginine
Step 1 of 5: Arginine N-succinyltransferase, gene astA (ECH74115_2465), UniProt B5YQ34, EC 2.3.1.109
  succinyl-CoA + L-arginine = N(2)-succinyl-L-arginine + CoA + H(+) [RHEA:15185]
  Function: Catalyzes the transfer of succinyl-CoA to arginine to produce N(2)-succinylarginine.
  Evidence for the pathway: by sequence model
Step 2 of 5: N-succinylarginine dihydrolase, gene astB (ECH74115_2463), UniProt B5YQ32, EC 3.5.3.23
  N(2)-succinyl-L-arginine + 2 H2O + 2 H(+) = N(2)-succinyl-L-ornithine + 2 NH4(+) + CO2 [RHEA:19533]
  Function: Catalyzes the hydrolysis of N(2)-succinylarginine into N(2)-succinylornithine, ammonia and CO(2).
  Evidence for the pathway: by sequence model
Step 3 of 5: Succinylornithine transaminase, gene astC (ECH74115_2466), UniProt B5YQ35, EC 2.6.1.81
  N(2)-succinyl-L-ornithine + 2-oxoglutarate = N-succinyl-L-glutamate 5-semialdehyde + L-glutamate [RHEA:16953]
  Cofactors: pyridoxal 5'-phosphate
  Evidence for the pathway: by sequence model
Step 4 of 5: N-succinylglutamate 5-semialdehyde dehydrogenase, gene astD (ECH74115_2464), UniProt B5YQ33, EC 1.2.1.71
  N-succinyl-L-glutamate 5-semialdehyde + NAD(+) + H2O = N-succinyl-L-glutamate + NADH + 2 H(+) [RHEA:10812]
  Evidence for the pathway: by sequence model
Step 5 of 5: Succinylglutamate desuccinylase, gene astE (ECH74115_2462), UniProt B5YQ31, EC 3.5.1.96
  N-succinyl-L-glutamate + H2O = L-glutamate + succinate [RHEA:15169]
  Cofactors: Zn(2+)
  Function: Transforms N(2)-succinylglutamate into succinate and glutamate.
  Evidence for the pathway: by sequence model
